(7Z,10Z,13Z)-hexadecatrienoate biosynthesis

Organism: Arabidopsis thaliana
Source: AraCyc PMN 17

Reaction steps:
1. a [glycerolipid]-palmitate + dioxygen + 2 reduced ferredoxin [iron-sulfur] cluster + 2 H+ => a [glycerolipid]-(7Z)-hexadecenoate + 2 H2O + 2 oxidized ferredoxin [iron-sulfur] cluster (EC 1.14.19.42; RXN-16048)
   enzyme: palmitoyl-[glycerolipid] 7-desaturase, encoded by AT3G15870
2. a [glycerolipid]-(7Z)-hexadecenoate + 2 reduced ferredoxin [iron-sulfur] cluster + dioxygen + 2 H+ => a [glycerolipid]-(7Z,10Z)-hexadecadienoate + 2 oxidized ferredoxin [iron-sulfur] cluster + 2 H2O (EC 1.14.19.23; RXN-16047)
   no enzyme is linked to this step in the database
3. a [glycerolipid]-(7Z,10Z)-hexadecadienoate + dioxygen + 2 reduced ferredoxin [iron-sulfur] cluster + 2 H+ => a [glycerolipid]-(7Z,10Z,13Z)-hexadecatrienoate + 2 H2O + 2 oxidized ferredoxin [iron-sulfur] cluster (EC 1.14.19.35; RXN-16049)
   enzyme: linoleate desaturase, encoded by fad3 (AT2G29980.1)
   enzyme: (7Z,10Z)-hexadecadienoyl-lipid 13-desaturase, encoded by fad7 (AT3G11170.1)

Genes (6): AT3G15870, FAD3, FAD7, FAD5, FAD8, FdC1

Identifier: PWY-7590
Pathway class: Polyunsaturated Fatty Acid Biosynthesis
References: PMID 3741384, 15377388, 8226956, 12232435

Summary:
Plants that accumulate (7Z,10Z,13Z)-hexadeca-7,10,13-trienoate are termed 16:3 plants and include Brassica napus (rape), Spinacia oleracea (spinach), and Arabidopsis thaliana. In these plants, (7Z,10Z,13Z)-hexadeca-7,10,13-trienoate is the second-most-abundant fatty acid after α-linolenate, and can comprise up to 30% of the total fatty acid [PMID 3741384]. This polyunsaturated fatty acid is confined to the sn-2 position of monogalactosyldiacylglycerol (MGDG) and is a functional component of thylakoid membranes. (7Z,10Z,13Z)-Hexadecatrienoate is produced from palmitate which is incorporated into the lipid in a three-step desaturation pathway. The three desaturation reactions are catalyzed sequentially by ADS3, FAD6 [PMID 15377388], and FAD7 [PMID 8226956] or FAD8 [PMID 12232435].
